# Transport of potassium
KEGG network element N00972, Homo sapiens
Type: Reference

## Definition
K+ -- KCNC -> K+(extracellular)

## Steps
(1) K+ (Potassium cation) is converted or moved to K+(extracellular) (Potassium cation) by KCNC (KCNC1, KCNC2, KCNC3, KCNC4).

## Metabolites
- Potassium cation (C00238)

## Genes
- KCNC1; potassium voltage-gated channel subfamily C member 1 (GeneID 3746)
- KCNC2; potassium voltage-gated channel subfamily C member 2 (GeneID 3747)
- KCNC3; potassium voltage-gated channel subfamily C member 3 (GeneID 3748)
- KCNC4; potassium voltage-gated channel subfamily C member 4 (GeneID 3749)

## Network maps
- Spinocerebellar ataxia (nt06462)

## References
- Humphries ES and Dart C. Neuronal and Cardiovascular Potassium Channels as Therapeutic Drug Targets: Promise and Pitfalls. J Biomol Screen 20:1055-73 (2015) doi:10.1177/1087057115601677
- Gonzalez C et al. K(+) channels: function-structural overview. Compr Physiol 2:2087-149 (2012) doi:10.1002/cphy.c110047
